NFKB1: innate immunity interactions
Curated in InnateDB. Organism: Homo sapiens.

- ABCC2 interacts with NFKB1 (physical association). coimmunoprecipitation, epithelial cell, embryonic kidney cell line, PMID 21988832; affinity chromatography technology, PMID 21988832
- ANXA4 interacts with NFKB1 (physical association). coimmunoprecipitation, epithelial cell, renal cell carcinoma cell line, PMID 20237821; pull down, epithelial cell, embryonic kidney cell line, PMID 20237821; anti tag coimmunoprecipitation, epithelial cell, kidney cell line, PMID 20237821; affinity chromatography technology, PMID 20237821
- BTRC physically interacts with NFKB1 (physical interaction). anti tag coimmunoprecipitation, kidney cell line, PMID 11158290; his pull down, fibroblast, kidney, PMID 10835356; anti tag coimmunoprecipitation, epithelial cell, cervical cancer cell line, PMID 12482991; pull down, PMID 12482991; enzymatic study, PMID 11953428; pull down, PMID 9990852
- CCL14 interacts with NFKB1 (physical association). electrophoretic mobility supershift assay, monocyte, histiocytic lymphoma cell, PMID 16364464
- CTNNB1 physically interacts with NFKB1 (physical interaction). anti tag coimmunoprecipitation, kidney cell line, PMID 17704137; pull down, PMID 19358846; coimmunoprecipitation, PMID 15829968
- CXCL10 interacts with NFKB1 (physical association; CXCL10 dna). electrophoretic mobility supershift assay, bronchial epithelial cell line, PMID 18986693; affinity chromatography technology, epithelial cell of lung, lung adenocarcinoma cell line, PMID 16253303
- CXCL11 interacts with NFKB1 (physical association; CXCL11 dna). chromatin immunoprecipitation assays, lymphocyte, Burkitt lymphoma cell line, PMID 17202361
- Complex of 3 interactors (physical association). anti bait coimmunoprecipitation, monocyte, peripheral blood mononuclear cell, PMID 25225662
- Complex of 3 interactors (physical association). chromatin immunoprecipitation assays, immature myeloid dendritic cell, peripheral blood mononuclear cell, PMID 12820969
- Complex of 3 interactors (physical association). coimmunoprecipitation, epithelial cell, cervical cancer cell line, PMID 15169888
- Complex of 3 interactors (physical association). coimmunoprecipitation, epithelial cell, colonic adenocarcinoma cell line, PMID 12709443
- Complex of 3 interactors (physical association). electrophoretic mobility supershift assay, T cell, leukemia cell line, PMID 12218129
- Complex of 3 interactors (physical association). electrophoretic mobility supershift assay, epithelial cell, cervical cancer cell line, PMID 11342638
- Complex of 3 interactors (physical association). fluorescence polarization spectroscopy, PMID 11571291
- Complex of 3 interactors (physical association; CSF2 dna). electrophoretic mobility supershift assay, T cell, T-lymphocyte cell line, PMID 8934574
- Complex of 3 interactors (physical association; EGFR dna). chromatin immunoprecipitation assay, epithelial cell, colorectal cancer cell line, PMID 21963853
- Complex of 3 interactors (physical association; ICAM1 dna). electrophoretic mobility supershift assay, endothelial cell, coronary artery, PMID 18490752
- Complex of 3 interactors (physical association; IFNB1 dna). electrophoretic mobility supershift assay, PMID 9405619
- Complex of 3 interactors (physical association; IL1B dna). electrophoretic mobility supershift assay, monocyte, histiocytic lymphoma cell, PMID 8021507
- Complex of 3 interactors (physical association; IL27 dna). electrophoretic mobility supershift assay, dendritic cell, PMID 17985330
- Complex of 3 interactors (physical association; IL29 dna). electrophoretic mobility supershift assay, epithelial cell, cervical cancer cell line, PMID 17204473
- Complex of 3 interactors (physical association; IL6 dna). electrophoretic mobility supershift assay, PMID 1372388
- Complex of 3 interactors (physical association; IL7R dna). electrophoretic mobility shift assay, epithelial cell, cervical cancer cell line, PMID 15722553
- Complex of 3 interactors (physical association; IL8 dna). electrophoretic mobility supershift assay, fibroblast, kidney cell line, PMID 8413306
- Complex of 3 interactors (physical association; NFKBIE dna). electrophoretic mobility shift assay, epithelial cell, cervical cancer cell line, PMID 15722553
- Complex of 3 interactors (physical association; PTGS2 dna). chromatin immunoprecipitation assay, epithelial cell, colorectal cancer cell line, PMID 21963853
- Complex of 3 interactors (physical association; RELB dna). electrophoretic mobility shift assay, epithelial cell, cervical cancer cell line, PMID 15722553
- Complex of 3 interactors (physical association; SELE dna). electrophoretic mobility supershift assay, endothelial cell, coronary artery, PMID 18490752
- Complex of 3 interactors (physical association; TNFAIP2 dna). electrophoretic mobility shift assay, epithelial cell, cervical cancer cell line, PMID 15722553
- Complex of 3 interactors (physical association; TNIP1 dna). electrophoretic mobility shift assay, epithelial cell, cervical cancer cell line, PMID 15722553
- Complex of 3 interactors (physical association; TSLP dna). electrophoretic mobility shift assay, epithelial cell of lung, lund adenocarcinoma cell line, PMID 17213320; chromatin immunoprecipitation assay, epithelial cell, bronchial epithelial cell line, PMID 18832669; electrophoretic mobility supershift assay, epithelial cell, colorectal adenocarcinoma cell line, PMID 23310954
- Complex of 3 interactors (physical association; VCAM1 dna). electrophoretic mobility supershift assay, endothelial cell, umbilical vein endothelial cell line, PMID 12115600
- Complex of 3 interactors (physical association; VCAM1 dna). electrophoretic mobility supershift assay, endothelial cell, umbilical vein endothelial cell line, PMID 12115600; electrophoretic mobility supershift assay, endothelial cell, coronary artery, PMID 18490752
- Complex of 3 interactors (physical interaction; B2M dna). electrophoretic mobility shift assay, monocyte, peripheral blood, PMID 12480693; electrophoretic mobility supershift assay, B cell, PMID 12480693
- Complex of 3 interactors (physical interaction; MMP9 dna). electrophoretic mobility supershift assay, epithelial cell, Ewing's sarcoma cell, PMID 12105194
- Complex of 3 interactors (transcriptional regulation; CCL20 dna). genetic interference, colonic adenocarcinoma cell, PMID 11254498
- Complex of 3 interactors (transcriptional regulation; TNFAIP2 dna). electrophoretic mobility shift assay, cervical cancer cell line, PMID 15722553
- Complex of 4 interactors (physical association; IL8 dna). electrophoretic mobility supershift assay, epithelial cell, cervical cancer cell line, PMID 8413306
- Complex of 4 interactors (ubiquitination; CDC34 as enzyme, RELA as enzyme target). ubiquitination reaction, PMID 10329681
- Complex of 4 interactors (ubiquitination; NFKBIA as enzyme target, UBE2D2 as enzyme). ubiquitination reaction, PMID 10329681
- Complex of 4 interactors (ubiquitination; UBE2D3 as enzyme, RELA as enzyme target). ubiquitination reaction, PMID 10329681
- Complex of 5 interactors (physical association; IL8 dna). electrophoretic mobility supershift assay, epithelial cell, cervical cancer cell line, PMID 8413306
- Complex of 5 interactors (physical association; TAP1 dna). electrophoretic mobility supershift assay, epithelial cell, cervical cancer cell line, PMID 8617938
- EGFR interacts with NFKB1 (physical association; EGFR dna). chromatin immunoprecipitation assay, epithelial cell, colorectal cancer cell line, PMID 21963853
- HMGA2 physically interacts with NFKB1 (physical interaction). gst pull down, PMID 12693954; pull down, PMID 12693954; far western blotting, PMID 12693954
- ICAM1 interacts with NFKB1 (physical association; ICAM1 dna). electrophoretic mobility supershift assay, fibroblast, melanoma cell line, PMID 17855547
- ICAM1 physically interacts with NFKB1 (physical interaction; ICAM1 dna). chromatin immunoprecipitation assays, kidney cell line, PMID 15657065
- IL8 interacts with NFKB1 (physical association). electrophoretic mobility supershift assay, epithelial cell, cornea, PMID 15223809; chromatin immunoprecipitation assays, epithelial cell, cornea, PMID 15223809; affinity chromatography technology, osteosarcoma cell line, PMID 18198374; chromatin immunoprecipitation assay, epithelial cell, prostate cancer cell line, PMID 19837667
- IL8 interacts with NFKB1 (physical association; IL8 dna). electrophoretic mobility supershift assay, epithelial cell, cornea, PMID 15223809; chromatin immunoprecipitation assays, epithelial cell, cornea, PMID 15223809; affinity chromatography technology, osteosarcoma cell line, PMID 18198374; chromatin immunoprecipitation assay, epithelial cell, prostate cancer cell line, PMID 19837667
- IL8 physically interacts with NFKB1 (physical interaction; IL8 dna). electrophoretic mobility supershift assay, epithelial cell, gastric cancer cell line, PMID 15057743; chromatin immunoprecipitation assays, epithelial cell, prostate cancer cell line, PMID 15494311; electrophoretic mobility supershift assay, fibroblast, kidney cell line, PMID 8413306; cross-linking study, PMID 15494311
- IRF7 interacts with NFKB1 (transcriptional regulation; IRF7 dna). electrophoretic mobility supershift assay, epithelial cell, cervical cancer cell line, PMID 11877397
- ISG20 physically interacts with NFKB1 (physical interaction; ISG20 as promoter). affinity chromatography technology, epithelial cell, cervical cancer cell line, PMID 15064705
- MMP3 interacts with NFKB1 (physical association). anti tag coimmunoprecipitation, epithelial cell, embryonic kidney cell line, PMID 24416274
- NFKB1 interacts with BAG1 (physical association). anti bait coimmunoprecipitation, epithelial cell, colorectal cancer cell line, PMID 21963853
- NFKB1 interacts with BCL3 (physical association). coimmunoprecipitation, T cell, anaplastic large cell lymphoma cell, PMID 16108830; coimmunoprecipitation, melanoma cell line, PMID 18668140; affinity chromatography technology, PMID 8428580; affinity chromatography technology, PMID 14678988; affinity chromatography technology, PMID 20547759; affinity chromatography technology, PMID 20558726; affinity chromatography technology, PMID 17962807; affinity chromatography technology, PMID 15829968; affinity chromatography technology, PMID 20800578
- NFKB1 interacts with BCL3 (physical association; BCL3 dna). chromatin immunoprecipitation assay, lymphocyte, T-lymphocyte cell line, PMID 25089799
- NFKB1 interacts with CCL11 (physical association; CCL11 dna). electrophoretic mobility supershift assay, epithelial cell, bronchial epithelial cell line, PMID 10586089
- NFKB1 interacts with CCL19 (physical association). chromatin immunoprecipitation assay, dendritic cell, PMID 12820969
- NFKB1 interacts with CCL2 (physical association). chromatin immunoprecipitation assays, epithelial cell, cornea, PMID 15223809
- NFKB1 interacts with CCL20 (transcriptional regulation; CCL20 dna). electrophoretic mobility shift assay, monocyte, PMID 18089854; rna interference, monocyte, histiocytic lymphoma cell, PMID 18089854
- NFKB1 interacts with CCL22 (physical association; CCL22 dna). chromatin immunoprecipitation assay, dendritic cell, PMID 12820969
- NFKB1 interacts with CCRL1 (physical association; CCRL1 dna). chromatin immunoprecipitation assay, monocyte, histiocytic lymphoma cell, PMID 21763497
- NFKB1 interacts with CD83 (physical association; CD83 dna). electrophoretic mobility supershift assay, dendritic cell, peripheral blood mononuclear cell, PMID 23339870
- NFKB1 interacts with CEBPB (physical association). coimmunoprecipitation, small cell lung cancer cell line, PMID 19903813
- NFKB1 interacts with CRP (physical association). electrophoretic mobility supershift assay, PMID 11160296
- NFKB1 interacts with CSF2 (transcriptional regulation; CSF2 dna). electrophoretic mobility supershift assay, T cell, T-lymphocyte cell line, PMID 9190901
- NFKB1 interacts with CXCR7 (physical association; CXCR7 dna). chromatin immunoprecipitation assay, rhabdomyosarcoma cell line, PMID 20068066
- NFKB1 interacts with ELF3 (physical association; ELF3 dna). electrophoretic mobility supershift assay, smooth muscle cell, aorta smooth muscle cell line, PMID 11036073
- NFKB1 interacts with FSCN1 (physical association; FSCN1 dna). chromatin immunoprecipitation assay, gastric adenocarcinoma cell line, PMID 24527098
- NFKB1 interacts with GSK3B (physical association). coimmunoprecipitation, kidney cell line, PMID 11425860
- NFKB1 interacts with IFNB1 (physical association; IFNB1 dna). affinity chromatography technology, macrophage, peripheral blood mononuclear cell, PMID 15699120; affinity chromatography technology, kidney cell line, PMID 17652396; electrophoretic mobility supershift assay, dendritic cell, monocyte-derived dendritic cell, PMID 12077266; chromatin immunoprecipitation assays, epithelial cell, cervical cancer cell line, PMID 10848607; affinity chromatography technology, dendritic cell, monocyte-derived dendritic cell, PMID 16014923; chromatin immunoprecipitation assays, epithelial cell, cervical cancer cell line, PMID 11090630
- NFKB1 interacts with IL12A (physical association; IL12A dna). affinity chromatography technology, monocyte, blood, PMID 19164128
- NFKB1 interacts with IL28B (physical association; IL28B dna). affinity chromatography technology, dendritic cell, monocyte-derived dendritic cell, PMID 17785777
- NFKB1 interacts with IL29 (physical association; IL29 dna). affinity chromatography technology, dendritic cell, monocyte-derived dendritic cell, PMID 17785777
- NFKB1 interacts with IRF1 (physical association). affinity chromatography technology, epithelial cell of lung, lung adenocarcinoma cell line, PMID 15078941; electrophoretic mobility supershift assay, dendritic cell, monocyte-derived dendritic cell, PMID 12077266
- NFKB1 interacts with IRF1 (physical association; IRF1 dna). affinity chromatography technology, epithelial cell of lung, lung adenocarcinoma cell line, PMID 15078941; electrophoretic mobility supershift assay, dendritic cell, monocyte-derived dendritic cell, PMID 12077266
- NFKB1 interacts with IRF4 (physical association). affinity chromatography technology, dendritic cell, PMID 16272311; chromatin immunoprecipitation assays, T cell, leukemia cell line, PMID 12218129
- NFKB1 interacts with IRF4 (transcriptional regulation). chromatin immunoprecipitation assays, B cell, ascites, PMID 17785208; electrophoretic mobility supershift assay, B cell, ascites, PMID 17785208
- NFKB1 interacts with Il1a (physical association). anti tag coimmunoprecipitation, epithelial cell, embryonic kidney cell line, PMID 21734074
- NFKB1 interacts with Il33 (physical association). anti tag coimmunoprecipitation, epithelial cell, embryonic kidney cell line, PMID 21734074
- NFKB1 interacts with Irf1 (physical association; Irf1 dna). electrophoretic mobility supershift assay, T cell, T-lymphocyte cell line, PMID 8321202
- NFKB1 interacts with Irf8 (physical association). electrophoretic mobility supershift assay, T cell, T-lymphocyte cell line, PMID 8321202
- NFKB1 interacts with MIRLET7I (physical association; MIRLET7I dna). chromatin immunoprecipitation assays, small cell lung cancer cell line, PMID 19903813
- NFKB1 interacts with NFKB2 (physical association). coimmunoprecipitation, epithelial cell, prostate cancer cell line, PMID 17292587; anti tag coimmunoprecipitation, T cell, T-lymphocyte cell line, PMID 17548614; coimmunoprecipitation, T cell, T-lymphocyte cell line, PMID 17548614; coimmunoprecipitation, fibroblast, melanoma cell line, PMID 17855547; tandem affinity purification, PMID 14743216; affinity chromatography technology, PMID 14743216; affinity chromatography technology, PMID 17962807
- NFKB1 interacts with NFKBIA (physical association). affinity chromatography technology, PMID 1340770; two hybrid, PMID 9315679; pull down, PMID 9738011; x-ray crystallography, PMID 9865693; x-ray crystallography, PMID 9865694; two hybrid, PMID 21988832; pull down, PMID 7891711; pull down, PMID 8887676; pull down, PMID 17003112; coimmunoprecipitation, PMID 9135156
- NFKB1 interacts with NFKBIA (physical association). affinity chromatography technology, PMID 20980497; affinity chromatography technology, PMID 20237821; affinity chromatography technology, PMID 11313474; affinity chromatography technology, PMID 8631829; affinity chromatography technology, PMID 20558726; tandem affinity purification, PMID 14743216; anti bait coimmunoprecipitation, bronchial smooth muscle cell, bronchus, PMID 21719482; affinity chromatography technology, PMID 11020244; affinity chromatography technology, PMID 7739549; affinity chromatography technology, PMID 9572494; affinity chromatography technology, PMID 17003112; affinity chromatography technology, PMID 16210649
- NFKB1 interacts with NFKBIZ (physical association). anti tag coimmunoprecipitation, epithelial cell, embryonic kidney cell line, PMID 19783680; affinity chromatography technology, PMID 11356851; anti bait coimmunoprecipitation, natural killer cell, peripheral blood mononuclear cell, PMID 21224476
- NFKB1 interacts with NFKBIZ (physical association; NFKBIZ rna). anti tag coimmunoprecipitation, epithelial cell, embryonic kidney cell line, PMID 19783680; affinity chromatography technology, PMID 11356851; anti bait coimmunoprecipitation, natural killer cell, peripheral blood mononuclear cell, PMID 21224476
- NFKB1 interacts with PADI1 (physical association). chromatin immunoprecipitation assay, epidermal cell, keratinocyte, PMID 20596086
- NFKB1 interacts with PPARD (physical association; PPARD dna). chromatin immunoprecipitation assay, monocyte, histiocytic lymphoma cell, PMID 21763497
- NFKB1 interacts with PTGS2 (physical association; PTGS2 dna). electrophoretic mobility supershift assay, astrocyte, brain, PMID 11971025; chromatin immunoprecipitation assay, epithelial cell, colorectal cancer cell line, PMID 21963853
- NFKB1 interacts with RELA (physical association). electrophoretic mobility supershift assay, kidney cell line, PMID 10799898
- NFKB1 interacts with RELA (physical association; NFKB1 dna). chromatin immunoprecipitation assay, epithelial cell, middle ear, PMID 24368180
- NFKB1 interacts with RELB (physical association). coimmunoprecipitation, epithelial cell, cervical cancer cell line, PMID 18321863; tandem affinity purification, PMID 14743216; affinity chromatography technology, PMID 14743216; affinity chromatography technology, PMID 17962807
- NFKB1 interacts with VCAM1 (physical association; VCAM1 dna). electrophoretic mobility supershift assay, endothelial cell, aorta endothelium, PMID 15265939
- NFKB1 physically associates with NFKB1 (physical association). coimmunoprecipitation, epithelial cell, cervical cancer cell line, PMID 18321863; affinity chromatography technology, PMID 8428580; affinity chromatography technology, PMID 14743216
- NFKB1 physically associates with NFKB1 (physical association). electrophoretic mobility supershift assay, epithelial cell of lung, lung adenocarcinoma cell line, PMID 12388374
- NFKB1 physically interacts with ATF2 (physical interaction). gst pull down, PMID 7692236
- NFKB1 physically interacts with ATF3 (physical interaction). gst pull down, PMID 7692236
- NFKB1 physically interacts with ATF7 (physical interaction). gst pull down, PMID 7692236
- NFKB1 physically interacts with BIRC3 (physical interaction; BIRC3 dna). chromatin immunoprecipitation assays, epithelial cell, prostate cancer cell line, PMID 15494311; electrophoretic mobility supershift assay, epithelial cell, connective tissue, PMID 16982744; cross-linking study, PMID 15494311
- NFKB1 physically interacts with CCL19 (physical interaction; CCL19 dna). affinity chromatography technology, monocyte, peripheral blood mononuclear cell, PMID 17182562
- NFKB1 physically interacts with CDK9 (physical interaction). gst pull down, PMID 12173051; anti tag coimmunoprecipitation, epithelial cell, glioblastoma cell line, PMID 12173051
- NFKB1 physically interacts with CFLAR (physical interaction). anti tag coimmunoprecipitation, kidney cell line, PMID 13679070
- NFKB1 physically interacts with CHUK (physical interaction). anti tag coimmunoprecipitation, kidney cell line, PMID 10469655; enzymatic study, PMID 11976329
- NFKB1 physically interacts with CRP (physical interaction; CRP dna). chromatin immunoprecipitation assays, kidney cell line, PMID 17704137; electrophoretic mobility supershift assay, PMID 17335903
- NFKB1 physically interacts with CRTAM (physical interaction; CRTAM dna). electrophoretic mobility shift assay, fibroblast, kidney cell line, PMID 12947093
- NFKB1 physically interacts with ELF1 (physical interaction). affinity chromatography technology, T cell, T-lymphocyte, PMID 7862168; pull down, PMID 9094628; pull down, PMID 7862168
- NFKB1 physically interacts with ESR1 (physical interaction). gst pull down, PMID 7651415
- NFKB1 physically interacts with FBXW11 (physical interaction). anti tag coimmunoprecipitation, epithelial cell, cervical cancer cell line, PMID 12482991
- NFKB1 physically interacts with HDAC1 (physical interaction; HDAC1 as enzyme). chromatin immunoprecipitation assays, T cell, acute lymphoblastic leukemia cell line, PMID 16778171
- NFKB1 physically interacts with HSPA1A (physical interaction). coimmunoprecipitation, T cell, acute lymphoblastic leukemia cell line, PMID 9250404
- NFKB1 physically interacts with IKBKB (physical interaction). anti tag coimmunoprecipitation, kidney cell line, PMID 10469655; enzymatic study, PMID 11158290; enzymatic study, PMID 11976329
- NFKB1 physically interacts with IL1B (physical interaction). chromatin immunoprecipitation assays, monocyte, peripheral blood, PMID 15972680
- NFKB1 physically interacts with IRF1 (physical interaction). electrophoretic mobility supershift assay, epithelial cell, cervical carcinoma cell, PMID 10319996
- NFKB1 physically interacts with JUN (physical interaction). gst pull down, PMID 7692236
- NFKB1 physically interacts with LCN2 (physical interaction; LCN2 dna). chromatin immunoprecipitation assays, epithelial cell of lung, lung adenocarcinoma cell line, PMID 17447895
- NFKB1 physically interacts with NFKB1 (physical interaction). two hybrid, PMID 9315679; pull down, PMID 8428580; electrophoretic mobility shift assay, PMID 15735750; two hybrid, PMID 9556555; pull down, PMID 11880271; pull down, PMID 14645533; two hybrid, PMID 21988832; pull down, PMID 1508666; pull down, PMID 15043934; pull down, PMID 8887676; pull down, PMID 9722548; pull down, PMID 12414801
- NFKB1 physically interacts with NFKB2 (physical interaction). coimmunoprecipitation, epithelial cell, cervical cancer cell line, PMID 15169888; two hybrid, PMID 9315679; two hybrid, PMID 21988832
- NFKB1 physically interacts with NFKBIE (physical interaction; NFKBIE dna). two hybrid, PMID 9315679; anti tag coimmunoprecipitation, kidney cell line, PMID 9315679; pull down, PMID 9315679
- NFKB1 physically interacts with NFKBIZ (physical interaction). anti tag coimmunoprecipitation, kidney cell line, PMID 16513645; two hybrid, PMID 21988832
- NFKB1 physically interacts with REL (physical interaction). coimmunoprecipitation, neuroblast, neuroblastoma cell line, PMID 15818410; two hybrid, PMID 9315679
- NFKB1 physically interacts with RELA (physical interaction). coimmunoprecipitation, PMID 12947093; coimmunoprecipitation, neuroblast, neuroblastoma cell line, PMID 15818410; pull down, PMID 16204234; pull down, PMID 8798655; pull down, PMID 2050119; electrophoretic mobility shift assay, PMID 15735750; unspecified method, PMID 9738011; pull down, PMID 11880271; pull down, PMID 14645533; two hybrid, PMID 21988832; pull down, PMID 9722548; pull down, PMID 12414801
- NFKB1 physically interacts with RELB (physical interaction). coimmunoprecipitation, B cell, Burkitt lymphoma cell line, PMID 7925301; two hybrid, PMID 9315679; two hybrid, PMID 21988832
- NFKB1 physically interacts with RELB (physical interaction; RELB dna). coimmunoprecipitation, B cell, Burkitt lymphoma cell line, PMID 7925301; two hybrid, PMID 9315679; two hybrid, PMID 21988832
- NFKB1 physically interacts with RSF1 (physical interaction). coimmunoprecipitation, epithelial cell, cervical cancer cell line, PMID 15242768
- NFKB1 physically interacts with SELE (physical interaction; NFKB1 as transcription factor, SELE as promoter; SELE dna). affinity chromatography technology, endothelial cell, umbilical vein endothelial cell line, PMID 9006914
- NFKB1 physically interacts with TAB2 (physical interaction). gst pull down, PMID 12150997; coimmunoprecipitation, kidney cell line, PMID 12150997; pull down, PMID 12150997
- NFKB1 physically interacts with TAL1 (physical interaction). chromatin immunoprecipitation assays, T cell, acute lymphoblastic leukemia cell line, PMID 16778171; electrophoretic mobility shift assay, PMID 16778171
- NFKB1 physically interacts with TNIP2 (physical interaction). anti tag coimmunoprecipitation, kidney cell line, PMID 15169888; gst pull down, kidney cell line, PMID 15169888; pull down, PMID 15169888; two hybrid, PMID 21988832
- NFKB1 physically interacts with XIAP (physical interaction). unspecified method, endothelial cell, PMID 9653098
- NFKBIA interacts with NFKB1 (physical association). chromatin immunoprecipitation assays, monocyte, peripheral blood, PMID 19020113
- NFKBIA physically interacts with NFKB1 (physical interaction). electrophoretic mobility supershift assay, T cell, T-lymphocyte cell line, PMID 8262046
- PDE8A physically interacts with NFKB1 (physical interaction). anti tag coimmunoprecipitation, kidney cell line, PMID 15596729
- Phosphorylation of NFKB1 by IKBKB (phosphorylation; IKBKB as enzyme, NFKB1 as enzyme target). in-gel kinase assay, PMID 11158290; in-gel kinase assay, PMID 10469655; in-gel kinase assay, PMID 10835356
- Phosphorylation of NFKB1 by CHUK (phosphorylation; CHUK as enzyme, NFKB1 as enzyme target). in-gel kinase assay, epithelial cell, cervical cancer cell line, PMID 10469655
- Phosphorylation of NFKB1 by GSK3B (phosphorylation reaction; GSK3B as enzyme, NFKB1 as enzyme target). in-gel kinase assay, kidney cell line, PMID 11425860
- RELA interacts with NFKB1 (physical association). coimmunoprecipitation, epithelial cell, cervical cancer cell line, PMID 18321863; coimmunoprecipitation, fibroblast, melanoma cell line, PMID 17855547; coimmunoprecipitation, epithelial cell, prostate adenocarcinoma cell, PMID 16209943; coimmunoprecipitation, monocyte, peripheral blood, PMID 20547752; affinity chromatography technology, PMID 16105840; affinity chromatography technology, PMID 20237821; affinity chromatography technology, PMID 16740634; anti bait coimmunoprecipitation, monocyte, histiocytic lymphoma cell, PMID 21763497; affinity chromatography technology, PMID 14743216; tandem affinity purification, PMID 14743216; affinity chromatography technology, PMID 15799966; affinity chromatography technology, PMID 14690596; affinity chromatography technology, PMID 11976329; affinity chromatography technology, PMID 22139845; affinity chromatography technology, PMID 17962807; affinity chromatography technology, PMID 20547752; affinity chromatography technology, PMID 20154269; affinity chromatography technology, PMID 8255759; affinity chromatography technology, PMID 24175631
- RPS3 interacts with NFKB1 (physical association). coimmunoprecipitation, T cell, T-lymphocyte cell line, PMID 18045535; affinity chromatography technology, PMID 18045535; anti bait coimmunoprecipitation, PMID 18045535; affinity chromatography technology, PMID 23188828
- SKP2 physically interacts with NFKB1 (physical interaction; SKP2 dna). chromatin immunoprecipitation assays, epithelial cell of pancreas, pancreatic adenocarcinoma cell line, PMID 15596805
- TNFAIP2 interacts with NFKB1 (transcriptional regulation; NFKB1 as stimulator; TNFAIP2 dna). electrophoretic mobility shift assay, PMID 15722553